Lysine biosynthesis, AAA pathway, 2-oxoglutarate => 2-aminoadipate => lysine
KEGG module M00030
Class: Pathway modules > Amino acid metabolism > Lysine metabolism

Reaction steps
(1) 2-Oxoglutarate + Acetyl-CoA => (R)-2-Hydroxybutane-1,2,4-tricarboxylate. Acetyl-CoA + H2O + 2-Oxoglutarate <=> (R)-2-Hydroxybutane-1,2,4-tricarboxylate + CoA (R00271, EC 2.3.3.14); catalysed by homocitrate synthase (LYS21, LYS20, K01655). Genes: budding yeast LYS21, LYS20.
(2) (R)-2-Hydroxybutane-1,2,4-tricarboxylate => (Z)-But-1-ene-1,2,4-tricarboxylate. (R)-2-Hydroxybutane-1,2,4-tricarboxylate <=> (Z)-But-1-ene-1,2,4-tricarboxylate + H2O (R03444, EC 4.2.1.114, 4.2.1.-); catalysed by homoaconitase (ACO2, K17450). Genes: budding yeast ACO2.
(3) (Z)-But-1-ene-1,2,4-tricarboxylate => Homoisocitrate. Homoisocitrate <=> (Z)-But-1-ene-1,2,4-tricarboxylate + H2O (R04371, EC 4.2.1.114, 4.2.1.36); catalysed by homoaconitate hydratase (LYS4, K01705). Genes: budding yeast LYS4.
(4) Homoisocitrate => 2-Oxoadipate. Homoisocitrate + NAD+ <=> 2-Oxoadipate + CO2 + NADH + H+ (R01934, EC 1.1.1.286, 1.1.1.87); catalysed by homoisocitrate dehydrogenase (LYS12, K05824). Genes: budding yeast LYS12.
(5) 2-Oxoadipate => L-2-Aminoadipate. L-2-Aminoadipate + 2-Oxoglutarate <=> 2-Oxoadipate + L-Glutamate (R01939, EC 2.6.1.39); catalysed by aromatic amino acid aminotransferase I / 2-aminoadipate transaminase (ARO8, K00838). Genes: budding yeast ARO8.
(6) L-2-Aminoadipate => L-2-Aminoadipate adenylate. L-2-Aminoadipate + ATP <=> L-2-Aminoadipate adenylate + Diphosphate (R03098, EC 1.2.1.95); catalysed by L-2-aminoadipate reductase (LYS2, K00143). Genes: budding yeast LYS2.
(7) L-2-Aminoadipate adenylate => alpha-Aminoadipoyl-S-acyl enzyme. L-2-Aminoadipate adenylate + Holo-Lys2 <=> alpha-Aminoadipoyl-S-acyl enzyme + AMP (R04863, EC 1.2.1.95); catalysed by L-2-aminoadipate reductase (LYS2, K00143). Genes: budding yeast LYS2.
(8) alpha-Aminoadipoyl-S-acyl enzyme => L-2-Aminoadipate 6-semialdehyde. alpha-Aminoadipoyl-S-acyl enzyme + NADPH + H+ <=> L-2-Aminoadipate 6-semialdehyde + Holo-Lys2 + NADP+ (R04390, EC 1.2.1.95); catalysed by L-2-aminoadipate reductase (LYS2, K00143). Genes: budding yeast LYS2.
(9) L-2-Aminoadipate 6-semialdehyde => N6-(L-1,3-Dicarboxypropyl)-L-lysine. N6-(L-1,3-Dicarboxypropyl)-L-lysine + NADP+ + H2O <=> L-Glutamate + L-2-Aminoadipate 6-semialdehyde + NADPH + H+ (R02315, EC 1.5.1.10); catalysed by saccharopine dehydrogenase (NADP+, L-glutamate forming) (LYS9, K00293), spermidine synthase / saccharopine dehydrogenase (NADP+, L-glutamate-forming) (SPE3-LYS9, K24034). Genes: budding yeast LYS9.
(10) N6-(L-1,3-Dicarboxypropyl)-L-lysine => L-Lysine. N6-(L-1,3-Dicarboxypropyl)-L-lysine + NAD+ + H2O <=> L-Lysine + 2-Oxoglutarate + NADH + H+ (R00715, EC 1.5.1.7); catalysed by saccharopine dehydrogenase (NAD+, L-lysine forming) (LYS1, K00290). Genes: budding yeast LYS1.

Required orthologs, block by block
(1) homocitrate synthase (LYS21, LYS20, K01655)
(2) homoaconitase (ACO2, K17450)
(3) homoaconitate hydratase (LYS4, K01705)
(4) homoisocitrate dehydrogenase (LYS12, K05824)
(5) aromatic amino acid aminotransferase I / 2-aminoadipate transaminase (ARO8, K00838)
(6) L-2-aminoadipate reductase (LYS2, K00143)
(7) saccharopine dehydrogenase (NADP+, L-glutamate forming) (LYS9, K00293) or spermidine synthase / saccharopine dehydrogenase (NADP+, L-glutamate-forming) (SPE3-LYS9, K24034)
(8) saccharopine dehydrogenase (NAD+, L-lysine forming) (LYS1, K00290)

Logical definition
K01655 K17450 K01705 K05824 K00838 K00143 (K00293,K24034) K00290

Organisms with the complete set
- 165 genomes: Fungi 165
- Including Saccharomyces cerevisiae (budding yeast)

Pathways
- Lysine biosynthesis (map00300)
- Metabolic pathways (map01100)
- Biosynthesis of amino acids (map01230)
